# UxuR2 - Comamonadaceae

Organism: Comamonadaceae
Source: RegPrecise 3
Regulator type: Transcription factor
Genomes: Polaromonas sp. JS666 (18 genes); Polaromonas naphthalenivorans CJ2 (9 genes); Verminephrobacter eiseniae EF01-2 (20 genes); Variovorax paradoxus S110 (25 genes)
Most common sites: AGTTTGGTCTAACCAGCAA, CAAGTGGTAAGGCCAATTG, CAATTGGCCTTACCACTTG, TTGCTGGTTAGACCAAACT, TATTTGGTAAGGCCAATTT, AGATTGGCCTTACCGTATA

Regulated gene orthologs, most conserved first:
- uxaA (Altronate/Galactarate hydrolase (EC 4.2.1.7)): 4 of 4 genomes (Bpro_3967, Pnap_2068, Veis_1537, Vapar_0783)
- uxuR3 (Predicted transcriptional regulator for glucuronate utilization, GntR family): 3 of 4 genomes (Bpro_3977, Veis_3567, Vapar_2876)
- Bpro_3978 (Mandelate racemase/muconate lactonizing enzyme, C-terminal domain protein): 3 of 4 genomes (Bpro_3978, Veis_3561, Vapar_2883)
- uxuR2 (Predicted transcriptional regulator for glucuronate/galacturonate utilization, GntR family): 3 of 4 genomes (Bpro_3963, Veis_1542, Vapar_0787)
- dctP (TRAP-type transport system, periplasmic component, predicted N-acetylneuraminate-binding protein): 3 of 4 genomes (Bpro_3964, Veis_1541, Vapar_0786)
- dctQ (TRAP-type C4-dicarboxylate transport system, small permease component): 3 of 4 genomes (Bpro_3965, Veis_1539, Vapar_0785)
- dctM (TRAP-type C4-dicarboxylate transport system, large permease component): 3 of 4 genomes (Bpro_3966, Veis_1538, Vapar_0784)
- Bpro_3961 (2-keto-3-deoxy-L-fuconate dehydrogenase): 2 of 4 genomes (Bpro_3961, Vapar_0788)
- Bpro_3960 (Dehydrogenases with different specificities (related to short-chain alcohol dehydrogenases)): 2 of 4 genomes (Bpro_3960, Vapar_0789)
- mhpD (2-hydroxyhepta-2,4-diene-1,7-dioate isomerase (EC 5.3.3.-) / 5-carboxymethyl-2-oxo-hex-3- ene-1,7-dioate decarboxylase (EC 4.1.1.68)): 2 of 4 genomes (Bpro_3959, Vapar_0790)
- uxuR2-2 (Predicted transcriptional regulator for glucuronate/galacturonate utilization, GntR family): 2 of 4 genomes (Pnap_2075, Vapar_5316)
- Pnap_1486 (2-dehydro-3-deoxygluconate kinase (EC 2.7.1.45)): 2 of 4 genomes (Pnap_2067, Veis_3559)
- Vapar_2878 (Amino acid ABC transporter, periplasmic amino acid-binding protein): 2 of 4 genomes (Veis_3566, Vapar_2878)
- idnD/tdh (L-idonate 5-dehydrogenase (EC 1.1.1.264)): 2 of 4 genomes (Veis_3565, Vapar_2879)
- Vapar_2880 (Amino acid ABC transporter, inner membrane subunit): 2 of 4 genomes (Veis_3564, Vapar_2880)
- Vapar_2881 (Amino acid ABC transporter, inner membrane subunit): 2 of 4 genomes (Veis_3563, Vapar_2881)
- Vapar_2882 (Amino acid transport ATP-binding protein GlnQ (TC 3.A.1.3.2)): 2 of 4 genomes (Veis_3562, Vapar_2882)
- mtlD (D-mannonate oxidoreductase (EC 1.1.1.57)): 2 of 4 genomes (Veis_3560, Vapar_2884)
- COG4948 (Muconate cycloisomerase (EC 5.5.1.1)): 1 of 4 genomes (Bpro_3962)
- COG2055 (Malate dehydrogenase (EC 1.1.1.37)): 1 of 4 genomes (Bpro_3972)
- COG2706 (3-carboxymuconate cyclase): 1 of 4 genomes (Bpro_3971)
- uxuA (D-mannonate oxidoreductase (EC 1.1.1.57)): 1 of 4 genomes (Bpro_3970)
- mtlD2 (Mannitol dehydrogenase, C-terminal domain): 1 of 4 genomes (Pnap_2069)
- uxuR2-3 (Predicted transcriptional regulator for glucuronate/galacturonate utilization, GntR family): 1 of 4 genomes (Veis_0743)
- argE (Acetylornithine deacetylase/succinyl-diaminopimelate desuccinylase (EC 3.5.1.16)): 1 of 4 genomes (Veis_0744)
- ddpA (Oligopeptide ABC transporter, periplasmic oligopeptide-binding protein OppA (TC 3.A.1.5.1)): 1 of 4 genomes (Veis_0745)
- dppB (Putative polyamine transporter; Oligopeptide transport system permease protein OppB (TC 3.A.1.5.1)): 1 of 4 genomes (Veis_0746)
- dppC (Putative polyamine transporter; Oligopeptide transport system permease protein OppC (TC 3.A.1.5.1)): 1 of 4 genomes (Veis_0747)
- Rfer_3129 (ABC-type sugar transport system, ATP-binding protein (EC 3.6.3.17)): 1 of 4 genomes (Vapar_5318)
- Rfer_3130 (Possible fucose ABC transporter, permease component): 1 of 4 genomes (Vapar_5319)
- Rfer_3131 (Possible fucose ABC transporter, substrate-binding component): 1 of 4 genomes (Vapar_5320)
- Rfer_3134 (L-fuconate dehydratase (EC 4.2.1.68)): 1 of 4 genomes (Vapar_5321)
- Rfer_3136 (SDR dehydrogenase clustered with L-fuconate utilization genes): 1 of 4 genomes (Vapar_5322)
- Rfer_3138 (Possible alternative L-fucose mutarotase): 1 of 4 genomes (Vapar_5323)
- Aave_2470 (Cyclohexadienyl dehydratase (EC 4.2.1.51)(EC 4.2.1.91) # Periplasmic precursor): 1 of 4 genomes (Vapar_2877)

Biological process: Glucuronate utilization; Galacturonate utilization
Regulator family: GntR/Others
